Pathway figure: Core signalling pathways maintaining human pluripotent stem cells (hPSCs)
Paper: PI3K in stemness regulation: from development to cancer. Ralitsa R. Madsen. Biochem Soc Trans. 2020 Feb 28;48(1):301-315. PMC7054754, F2
Candidate Homo sapiens genes, from OCR of the figure and alias matching: FGF2, INS, NODAL, IGF1R, LRP6, LRP5, SMAD4, SMAD2, CTNNB1, MYC, SMAD3

Caption: The pluripotent state is inherently unstable and minor perturbations disrupting the balance within the signalling network may lead to the initiation of differentiation to either one of the three germ layers or to extraembryonic derivatives. As a consequence, the shown pathways may act both to promote stemness in one setting and differentiation in another, all depending on the microenvironmental context, as well as the subcellular localisation and signalling dynamics of individual pathway components. Note that several of the displayed effectors exist in multiple isoforms and are currently omitted for clarity, although there are cases in which two isoforms may have different or even opposing effects on PSC biology []. The red question mark is used to denote existing uncertainty about the ability of PI3K and WNT signalling to access the same GSK3 pool. Dashed lines are used to indicate indirect regulatory relationships. Positive regulation is shown in green and negative regulation in black.
